V1rg10 (MGI:MGI:2159654)
Organism: Mus musculus
Type: Gene Ontology causal activity model

Annotated activities:
- V1rg10 acts causally upstream of or within response to pheromone [sequence similarity: PMID 11802169]
- V1rg10 has pheromone binding [sequence similarity: PMID 11802169]
- V1rg10 has pheromone receptor activity [sequence similarity: PMID 11802169]
Other statements:
- V1rg10 (located in plasma membrane) [sequence similarity: PMID 11802169]